Rpa1 (MGI:MGI:1915525)
GO-CAM causal activity model. Organism: Mus musculus.

Annotated activities:
- Rpa1 has chromatin binding [PMID 12091911]
- Rpa1 acts causally upstream of or within positive regulation of cell population proliferation [PMID 15965476]
- Rpa1 acts causally upstream of or within meiotic cell cycle [PMID 12091911]
- Rpa1 acts causally upstream of or within double-strand break repair via homologous recombination [PMID 15470499]
- Rpa1 acts causally upstream of or within in utero embryonic development [PMID 15470499]
- Rpa1 acts causally upstream of or within chromosome organization [PMID 15965476]
- Rpa1 acts causally upstream of or within homeostasis of number of cells within a tissue [PMID 15965476]
- Rpa1 acts causally upstream of or within hemopoiesis [PMID 15965476]
Other statements:
- Rpa1 (located in PML body) [GO_REF:0000008]
- Rpa1 (located in condensed chromosome) [PMID 12091911]
- Rpa1 (located in condensed nuclear chromosome (part of oocyte)) [PMID 22164254]
- Rpa1 (located in condensed nuclear chromosome (part of spermatocyte)) [PMID 18283110]
- Rpa1 (located in lateral element (part of spermatocyte)) [PMID 22711701]
- Rpa1 (located in male germ cell nucleus (part of spermatocyte)) [PMID 17696610]
- Rpa1 (located in nucleus) [PMID 11555636]
- Rpa1 (part of DNA replication factor A complex) [GO_REF:0000008]